Glycogen biosynthesis in Prochlorococcus marinus (strain MIT 9303)

Class: Glycan biosynthesis

Member: Glycogen synthase, gene glgA (P9303_18831), UniProt A2CAW5, EC 2.4.1.21
  [(1->4)-alpha-D-glucosyl](n) + ADP-alpha-D-glucose = [(1->4)-alpha-D-glucosyl](n+1) + ADP + H(+) [RHEA:18189]
  Evidence for the pathway: by sequence model
Member: 1,4-alpha-glucan branching enzyme GlgB, gene glgB (P9303_18371), UniProt A2CAR9, EC 2.4.1.18
  Transfers a segment of a (1->4)-alpha-D-glucan chain to a primary hydroxy group in a similar glucan chain.
  Function: Catalyzes the formation of the alpha-1,6-glucosidic linkages in glycogen by scission of a 1,4-alpha-linked oligosaccharide from growing alpha-1,4-glucan chains and the subsequent attachment of the oligosaccharide to the alpha-1,6 position.
  Evidence for the pathway: by sequence model
